In metabolic syndrome, hyperglycemia, and hyperlipidemia cause nutrient overinflux to kidney cells leading to increased celllular metabolism, which elevates intracelluar levels of citrate and ATP
ATP-citrate lyase is an epigenetic regulator to promote obesity-related kidney injury. Yinyin Chen, et al. FASEB J. 2019 Aug;33(8):9602-9615. PMC6662982, F8

In metabolic syndrome, hyperglycemia, and hyperlipidemia cause nutrient overinflux to kidney cells leading to increased celllular metabolism, which elevates intracelluar levels of citrate and ATP. ATP (through the cAMP-PKA pathway) and inflammation (TNF-α) synergistically stimulate ACL expression. ACL converts the excess citrate to acetyl-CoA to increase nucleocytosolic acetyl-CoA concentration. Acetyl-CoA also provides the substrate for histone hyperacetylation, whereby up-regulating key lipogenic and fibrogenic genes. The gene products ACC, FAS, and HMGCR promote de novo lipogenesis from the excess acetyl-CoA substrate accumulatred in the cytosol leading to ELA in the kidney cells, whereas the gene products TGF-β1 and FN stimulate fibrogenesis leading to renal fibrosis. FA, fatty acid; TCA, tricarboxylic acid.

Candidate Homo sapiens genes, from OCR of the figure and alias matching: TNF, FAS, CD36, HMGCR
